Relations of Homo sapiens CAPN6 in Comparative Toxicogenomics Database, through Pathway Commons
Pathway Commons computed the links between genes from records about chemicals. Many just mean that two genes share a chemical or a treatment in the cited papers.

CAPN6 has its expression controlled by NOG [PMID 27188386]; PPARA [PMID 19710929]; TGFB1 [PMID 30165855].
CAPN6 is affected by 17beta-estradiol [PMID 17404688, 20660070, 30165855]; 8-Br-cAMP [PMID 22079614]; Arsenic Trioxide [PMID 26705709]; CGP 52608 [PMID 28238834]; Resveratrol [PMID 23557933]; Zinc deficiency [PMID 18356318]; aflatoxin B1 [PMID 27153756]; all-trans-retinoic acid [PMID 21934132]; amphotericin B [PMID 28534445]; atrazine [PMID 22378314, 29505797]; benzo[a]pyrene [PMID 27901495]; beta-naphthoflavone [PMID 32858204]; bis(2-ethylhexyl) phthalate [PMID 31163220]; cadmium atom [PMID 35301059]; carbamazepine [PMID 25979313]; dorsomorphin [PMID 27188386]; doxorubicin [PMID 16404146]; entinostat [PMID 26272509, 27188386]; ethyl methanesulfonate [PMID 23649840]; indometacin [PMID 24737281]; methyl methanesulfonate [PMID 23649840]; methylmercury chloride [PMID 28001369]; nickel atom [PMID 24768652, 25583101]; ochratoxin A [PMID 30559759]; p-chloromercuribenzoic acid [PMID 26272509].
CAPN6 is affected by panobinostat [PMID 26272509, 27188386]; phenylmercury acetate [PMID 26272509, 27188386]; pirinixic acid [PMID 19710929]; progesterone [PMID 17404688, 20660070]; testosterone enanthate [PMID 17440010]; trichostatin A [PMID 24935251, 26272509, 27188386]; triclosan [PMID 30510588]; valproic acid [PMID 17292431, 23179753, 25979313, 26272509, 27188386]; vorinostat [PMID 26272509, 27188386]; zoledronic acid [PMID 24714768].
CAPN6 is in a complex with RORA.